BIM1 (SGD:S000000818)
Organism: Saccharomyces cerevisiae S288C
Type: Gene Ontology causal activity model

Annotated activities:
- BIM1 has microtubule plus-end binding [PMID 20392838]
- BIM1 acts in microtubule depolymerization [PMID 10352017]
- BIM1 acts in 2-micrometer plasmid partitioning [PMID 28004422]
- BIM1 acts in mitotic spindle orientation checkpoint signaling [PMID 11285282]
- BIM1 acts in nuclear migration along microtubule [PMID 10352017]
- BIM1 acts in negative regulation of microtubule depolymerization [PMID 10352017]
- BIM1 acts in positive regulation of microtubule polymerization [PMID 20392838]
- BIM1 acts in protein localization to microtubule plus-end (input BIK1) [PMID 29576319]
- BIM1 acts in mitotic sister chromatid cohesion [PMID 14742714]
Other statements:
- BIM1 (located in cytoplasmic microtubule) [PMID 10352017]
- BIM1 (located in microtubule plus-end) [PMID 20392838]
- BIM1 (located in mitotic spindle) [PMID 10352017]
- BIM1 (located in spindle midzone) [PMID 10352017]
- BIM1 (located in spindle pole) [PMID 10352017]